LUM (lumican)
Signalling relations curated in SPIKE. Organism: Homo sapiens.

Interacts with: TRA2B (IP) [PMID 16169070]